Pathway figure: Signal transduction mechanisms activated by ovarian steroid hormones on endometrial autophagy
Paper: Ovarian hormones-autophagy-immunity axis in menstruation and endometriosis. Hui-Hui Shen, et al. Theranostics. 2021;11(7):3512-3526. PMC7847674, Figure 2
Automatic matches of the figure's words to Homo sapiens gene names (unchecked): PGR, TF, MT-CO2, ULK1

Caption: Signal transduction mechanisms activated by ovarian steroid hormones on endometrial autophagy. Estrogen (E2) inhibits reactive oxygen species (ROS) production, which further suppresses autophagy in the endometrium. ROS has been shown to suppress the mTOR signaling pathway and further induce autophagy through several mechanisms, including activation of endoplasmic reticulum (ER) stress. Additionally, ER stress induces autophagy via the PI3K/AKT pathway and the COX-2/prostaglandins (PGs) axis. Of note, progesterone (P4) suppresses ER stress by restricting the PGF2α/ROS axis. However, the inhibition of mTOR signaling aggregates ER stress. Under stimulation from estrogen or progesterone, autophagy is induced through the activation of the MAPK/ERK pathway, which regulates autophagy-related genes through the transcription factor CREB. Therefore, the withdrawal of estrogen and progesterone leads to the inactivation of mTOR signaling and high levels of endometrial autophagy during menstrual phase through the HIF-1/ROS/AMPK signaling pathway, ER stress and MAPK/ERK signaling pathway.
